MNXR181538: alcohol dehydrogenase [NAD(P)+]

Reaction: abieta-7,13-dien-18,18-diol (MNXM3524) + NADP(+) (MNXM5) = crocetin dialdehyde (MNXM4535) + NADPH (MNXM738702)
Not balanced or not checked.
Compounds:
- abieta-7,13-dien-18,18-diol (MNXM3524; chebi:63668), C20H32O2, charge 0, SMILES CC(C)C1=CC2=CC[C@@H]3[C@](C)(CCC[C@@]3(C)C(O)O)[C@H]2CC1
- NADP(+) (MNXM5; chebi:58349), C21H25N7O17P3, charge -3, SMILES NC(=O)C1=CC=C[N+]([C@@H]2O[C@H](COP(=O)([O-])OP(=O)([O-])OC[C@H]3O[C@@H](N4C=NC5=C4N=CN=C5N)[C@H](OP(=O)([O-])[O-])[C@@H]3O)[C@@H](O)[C@H]2O)=C1
- crocetin dialdehyde (MNXM4535; chebi:53166), C20H24O2, charge 0, SMILES C/C(C=O)=C\C=C\C(C)=C\C=C\C=C(C)\C=C\C=C(/C)C=O
- NADPH (MNXM738702; chebi:57783), C21H26N7O17P3, charge -4, SMILES NC(=O)C1=CN([C@@H]2O[C@H](COP(=O)([O-])OP(=O)([O-])OC[C@H]3O[C@@H](N4C=NC5=C4N=CN=C5N)[C@H](OP(=O)([O-])[O-])[C@@H]3O)[C@@H](O)[C@H]2O)C=CC1
EC numbers: 1.1.1.71 (alcohol dehydrogenase [NAD(P)(+)])

The same reaction in each source database:
- ModelSEED rxn36212 (alcohol dehydrogenase [NAD(P)+]; ALCOHOL-DEHYDROGENASE-NADP+-RXN.c.metaexp.CPD-8660_CPD-8692_NADP_NADPH; alcohol dehydrogenase [NAD(P)]; alcohol:NAD(P)+ oxidoreductase; aldehyde reductase (NADPH/NADH); retinal reductase): NADP + abietadiene-diol = NADPH + 7 H+ + Crocetin dialdehyde
